Ire1 signaling pathway
Oxidative Folding: Cellular Strategies for Dealing with the Resultant Equimolar Production of Reactive Oxygen Species. Yuichiro Shimizu, et al. Antioxid Redox Signal. 2009 Sep;11(9):2317-2331. PMC2819804, FIG. 4

Ire1 signaling pathway. Ire1 exists as a BiP-bound monomer in the absence of ER stress. When unfolded proteins accumulate, BiP is released, and Ire1 forms homodimers that autophosphorylate and activate an endonuclease activity encoded in its C-terminus. Activated Ire1 removes 26 bases from the XBP1 transcript, which is relegated and now encodes a fully active transcription factor, XBP1(S). XBP1(S) transactivates a number of UPR targets and, later in the response, is negatively regulated via heterodimerization with the unspliced form of XBP1 [XBP1(U)]. (For interpretation of the references to color in this figure legend, the reader is referred to the web version of this article at www.liebertonline.com/ars).
